cenpf (ZFIN:ZDB-GENE-041111-205)
Organism: Danio rerio
Type: Gene Ontology causal activity model

Annotated activities:
- cenpf acts causally upstream of or within cilium assembly [mutant phenotype: PMID 25564561]